Fatty acid degradation

ModelSEED model template for archaea, version 6. Each reaction is followed by the functional roles that bring it into a model.

Acetyl-CoA + Butyryl-CoA <=> CoA + 3-Oxohexanoyl-CoA (rxn00874; conditional)
  requires: 3-ketoacyl-CoA thiolase [isoleucine degradation] (EC 2.3.1.16) OR 3-ketoacyl-CoA thiolase (EC 2.3.1.16) OR Acetyl-CoA acetyltransferase (EC 2.3.1.9) OR 3-ketoacyl-CoA thiolase [fadN-fadA-fadE operon] (EC 2.3.1.16) OR 3-ketoacyl-CoA thiolase 2 [fadN-fadA-fadE operon] (EC 2.3.1.16)
NAD + (S)-Hydroxyhexanoyl-CoA <=> NADH + H+ + 3-Oxohexanoyl-CoA (rxn03249; conditional)
  requires: 3-hydroxyacyl-CoA dehydrogenase (EC 1.1.1.35) OR 3-hydroxyacyl-CoA dehydrogenase [fadN-fadA-fadE operon] (EC 1.1.1.35)
NAD + Hexadecanol <=> NADH + H+ + Hexadecanal (rxn01781; conditional)
H2O + NAD + Hexadecanal <=> NADH + 2 H+ + Palmitate (rxn01247; conditional)
ATP + CoA + Palmitate => PPi + AMP + H+ + Palmitoyl-CoA (rxn00947; conditional)
  requires: Long-chain-fatty-acid--CoA ligase (EC 6.2.1.3)
Palmitoyl-CoA + Carnitine => CoA + L-Palmitoylcarnitine (rxn01409; conditional)
FAD + H+ + Glutaryl-CoA => CO2 + Crotonyl-CoA + FADH2 (rxn01802; conditional)
  requires: acyl-CoA dehydrogenase AND Glutaryl-CoA dehydrogenase (EC 1.3.8.6) AND Glutaryl-CoA dehydrogenase (EC 1.3.99.7)
(S)-3-Hydroxydodecanoyl-CoA <=> H2O + (2E)-Dodecenoyl-CoA (rxn02911; conditional)
  requires: Enoyl-CoA hydratase (EC 4.2.1.17) OR Enoyl-CoA hydratase (EC 4.2.1.17) => degradation of branched-chain amino acids and alpha-keto acids
FAD + H+ + Lauroyl-CoA <=> FADH2 + (2E)-Dodecenoyl-CoA (rxn02720; conditional)
  requires: Acyl-CoA dehydrogenase (EC 1.3.8.1), Mycobacterial subgroup FadE23 OR Fatty-acyl-CoA oxidase (EC 1.3.3.6), related to yeast fatty acid beta-oxidation enzyme POX1 OR Acyl-CoA dehydrogenase, short-chain specific (EC 1.3.8.1) OR Acyl-CoA dehydrogenase (EC 1.3.8.1), Mycobacterial subgroup FadE1 OR Acyl-CoA dehydrogenase (EC 1.3.8.1), Mycobacterial subgroup FadE2 OR Acyl-CoA dehydrogenase (EC 1.3.8.1), Mycobacterial subgroup FadE4 OR Acyl-CoA dehydrogenase, long-chain specific (EC 1.3.8.8) OR Acyl-CoA dehydrogenase (EC 1.3.8.7) OR acyl-CoA dehydrogenase
CoA + 3-Oxotetradecanoyl-CoA => Acetyl-CoA + Lauroyl-CoA (rxn06510; conditional)
  requires: 3-ketoacyl-CoA thiolase [isoleucine degradation] (EC 2.3.1.16) OR 3-ketoacyl-CoA thiolase (EC 2.3.1.16) OR 3-ketoacyl-CoA thiolase [fadN-fadA-fadE operon] (EC 2.3.1.16) OR 3-ketoacyl-CoA thiolase 2 [fadN-fadA-fadE operon] (EC 2.3.1.16)
NAD + (S)-3-Hydroxytetradecanoyl-CoA <=> NADH + H+ + 3-Oxotetradecanoyl-CoA (rxn06777; conditional)
  requires: 3-hydroxyacyl-CoA dehydrogenase (EC 1.1.1.35) OR 3-hydroxyacyl-CoA dehydrogenase [fadN-fadA-fadE operon] (EC 1.1.1.35)
NAD + (S)-3-Hydroxyhexadecanoyl-CoA <=> NADH + H+ + 3-Oxopalmitoyl-CoA (rxn03239; conditional)
  requires: 3-hydroxyacyl-CoA dehydrogenase (EC 1.1.1.35) OR 3-hydroxyacyl-CoA dehydrogenase [fadN-fadA-fadE operon] (EC 1.1.1.35)
CoA + 3-Oxopalmitoyl-CoA => Acetyl-CoA + Myristoyl-CoA (rxn02804; conditional)
  requires: 3-ketoacyl-CoA thiolase [isoleucine degradation] (EC 2.3.1.16) OR 3-ketoacyl-CoA thiolase (EC 2.3.1.16) OR 3-ketoacyl-CoA thiolase [fadN-fadA-fadE operon] (EC 2.3.1.16) OR 3-ketoacyl-CoA thiolase 2 [fadN-fadA-fadE operon] (EC 2.3.1.16)
(S)-3-Hydroxyhexadecanoyl-CoA <=> H2O + (2E)-Hexadecenoyl-CoA (rxn03240; conditional)
  requires: Enoyl-CoA hydratase (EC 4.2.1.17) OR Enoyl-CoA hydratase (EC 4.2.1.17) => degradation of branched-chain amino acids and alpha-keto acids
FAD + H+ + Palmitoyl-CoA <=> FADH2 + (2E)-Hexadecenoyl-CoA (rxn00946; conditional)
  requires: Acyl-CoA dehydrogenase (EC 1.3.8.1), Mycobacterial subgroup FadE23 OR Fatty-acyl-CoA oxidase (EC 1.3.3.6), related to yeast fatty acid beta-oxidation enzyme POX1 OR Acyl-CoA dehydrogenase, short-chain specific (EC 1.3.8.1) OR Acyl-CoA dehydrogenase (EC 1.3.8.1), Mycobacterial subgroup FadE1 OR Acyl-CoA dehydrogenase (EC 1.3.8.-), Mycobacterial subgroup FadE13 OR Acyl-CoA dehydrogenase (EC 1.3.8.1), Mycobacterial subgroup FadE2 OR Acyl-CoA dehydrogenase (EC 1.3.8.1), Mycobacterial subgroup FadE4 OR Acyl-CoA dehydrogenase, long-chain specific (EC 1.3.8.8) OR Acyl-CoA dehydrogenase (EC 1.3.8.7) OR acyl-CoA dehydrogenase OR Acyl-coenzyme A dehydrogenase FadE (EC 1.3.8.-)
(S)-3-Hydroxytetradecanoyl-CoA <=> H2O + (2E)-Tetradecenoyl-CoA (rxn03241; conditional)
  requires: Enoyl-CoA hydratase (EC 4.2.1.17) OR Enoyl-CoA hydratase (EC 4.2.1.17) => degradation of branched-chain amino acids and alpha-keto acids
FAD + H+ + Myristoyl-CoA <=> FADH2 + (2E)-Tetradecenoyl-CoA (rxn02803; conditional)
  requires: Acyl-CoA dehydrogenase (EC 1.3.8.1), Mycobacterial subgroup FadE23 OR Fatty-acyl-CoA oxidase (EC 1.3.3.6), related to yeast fatty acid beta-oxidation enzyme POX1 OR Acyl-CoA dehydrogenase (EC 1.3.8.1), Mycobacterial subgroup FadE1 OR Acyl-CoA dehydrogenase (EC 1.3.8.-), Mycobacterial subgroup FadE13 OR Acyl-CoA dehydrogenase (EC 1.3.8.1), Mycobacterial subgroup FadE2 OR Acyl-CoA dehydrogenase (EC 1.3.8.1), Mycobacterial subgroup FadE4 OR Acyl-CoA dehydrogenase, long-chain specific (EC 1.3.8.8) OR Acyl-CoA dehydrogenase (EC 1.3.8.7) OR acyl-CoA dehydrogenase OR Acyl-coenzyme A dehydrogenase FadE (EC 1.3.8.-)
NAD + (S)-3-Hydroxydodecanoyl-CoA <=> NADH + H+ + 3-Oxododecanoyl-CoA (rxn03242; conditional)
  requires: 3-hydroxyacyl-CoA dehydrogenase (EC 1.1.1.35) OR 3-hydroxyacyl-CoA dehydrogenase [fadN-fadA-fadE operon] (EC 1.1.1.35)
CoA + 3-Oxododecanoyl-CoA => Acetyl-CoA + Decanoyl-CoA (rxn03243; conditional)
  requires: 3-ketoacyl-CoA thiolase [isoleucine degradation] (EC 2.3.1.16) OR 3-ketoacyl-CoA thiolase (EC 2.3.1.16) OR 3-ketoacyl-CoA thiolase [fadN-fadA-fadE operon] (EC 2.3.1.16) OR 3-ketoacyl-CoA thiolase 2 [fadN-fadA-fadE operon] (EC 2.3.1.16)
NAD + (S)-Hydroxydecanoyl-CoA <=> NADH + H+ + 3-Oxodecanoyl-CoA (rxn03244; conditional)
  requires: 3-hydroxyacyl-CoA dehydrogenase (EC 1.1.1.35) OR 3-hydroxyacyl-CoA dehydrogenase [fadN-fadA-fadE operon] (EC 1.1.1.35)
CoA + 3-Oxodecanoyl-CoA => Acetyl-CoA + Octanoyl-CoA (rxn02680; conditional)
  requires: 3-ketoacyl-CoA thiolase [isoleucine degradation] (EC 2.3.1.16) OR 3-ketoacyl-CoA thiolase (EC 2.3.1.16) OR 3-ketoacyl-CoA thiolase [fadN-fadA-fadE operon] (EC 2.3.1.16) OR 3-ketoacyl-CoA thiolase 2 [fadN-fadA-fadE operon] (EC 2.3.1.16)
(S)-Hydroxydecanoyl-CoA <=> H2O + (2E)-Decenoyl-CoA (rxn03245; conditional)
  requires: Enoyl-CoA hydratase (EC 4.2.1.17) OR Enoyl-CoA hydratase (EC 4.2.1.17) => degradation of branched-chain amino acids and alpha-keto acids
FAD + H+ + Decanoyl-CoA <=> FADH2 + (2E)-Decenoyl-CoA (rxn03253; conditional)
  requires: Acyl-CoA dehydrogenase (EC 1.3.8.1), Mycobacterial subgroup FadE23 OR Fatty-acyl-CoA oxidase (EC 1.3.3.6), related to yeast fatty acid beta-oxidation enzyme POX1 OR Acyl-CoA dehydrogenase, short-chain specific (EC 1.3.8.1) OR Acyl-CoA dehydrogenase (EC 1.3.8.1), Mycobacterial subgroup FadE1 OR Acyl-CoA dehydrogenase (EC 1.3.8.-), Mycobacterial subgroup FadE13 OR Acyl-CoA dehydrogenase (EC 1.3.8.1), Mycobacterial subgroup FadE2 OR Acyl-CoA dehydrogenase (EC 1.3.8.1), Mycobacterial subgroup FadE4 OR Acyl-CoA dehydrogenase, long-chain specific (EC 1.3.8.8) OR Acyl-CoA dehydrogenase (EC 1.3.8.7) OR acyl-CoA dehydrogenase OR Acyl-coenzyme A dehydrogenase FadE (EC 1.3.8.-)
NAD + (S)-Hydroxyoctanoyl-CoA <=> NADH + H+ + 3-Oxooctanoyl-CoA (rxn03246; conditional)
  requires: 3-hydroxyacyl-CoA dehydrogenase (EC 1.1.1.35) OR 3-hydroxyacyl-CoA dehydrogenase [fadN-fadA-fadE operon] (EC 1.1.1.35)
CoA + 3-Oxooctanoyl-CoA => Acetyl-CoA + Hexanoyl-CoA (rxn03248; conditional)
  requires: 3-ketoacyl-CoA thiolase [isoleucine degradation] (EC 2.3.1.16) OR 3-ketoacyl-CoA thiolase (EC 2.3.1.16) OR 3-ketoacyl-CoA thiolase [fadN-fadA-fadE operon] (EC 2.3.1.16) OR 3-ketoacyl-CoA thiolase 2 [fadN-fadA-fadE operon] (EC 2.3.1.16)
(S)-Hydroxyoctanoyl-CoA <=> H2O + (2E)-Octenoyl-CoA (rxn03247; conditional)
  requires: Enoyl-CoA hydratase (EC 4.2.1.17) OR Enoyl-CoA hydratase (EC 4.2.1.17) => degradation of branched-chain amino acids and alpha-keto acids
FAD + H+ + Octanoyl-CoA <=> FADH2 + (2E)-Octenoyl-CoA (rxn02679; conditional)
  requires: Acyl-CoA dehydrogenase (EC 1.3.8.1), Mycobacterial subgroup FadE23 OR Fatty-acyl-CoA oxidase (EC 1.3.3.6), related to yeast fatty acid beta-oxidation enzyme POX1 OR Acyl-CoA dehydrogenase, short-chain specific (EC 1.3.8.1) OR Acyl-CoA dehydrogenase (EC 1.3.8.1), Mycobacterial subgroup FadE1 OR Acyl-CoA dehydrogenase (EC 1.3.8.-), Mycobacterial subgroup FadE13 OR Acyl-CoA dehydrogenase (EC 1.3.8.1), Mycobacterial subgroup FadE2 OR Acyl-CoA dehydrogenase (EC 1.3.8.1), Mycobacterial subgroup FadE4 OR Acyl-CoA dehydrogenase, long-chain specific (EC 1.3.8.8) OR Acyl-CoA dehydrogenase (EC 1.3.8.7) OR acyl-CoA dehydrogenase OR Acyl-coenzyme A dehydrogenase FadE (EC 1.3.8.-)
(S)-Hydroxyhexanoyl-CoA <=> H2O + (2E)-Hexenoyl-CoA (rxn03250; conditional)
  requires: Enoyl-CoA hydratase (EC 4.2.1.17) OR Enoyl-CoA hydratase (EC 4.2.1.17) => degradation of branched-chain amino acids and alpha-keto acids
FAD + H+ + Hexanoyl-CoA <=> FADH2 + (2E)-Hexenoyl-CoA (rxn03251; conditional)
  requires: Acyl-CoA dehydrogenase (EC 1.3.8.1), Mycobacterial subgroup FadE23 OR Fatty-acyl-CoA oxidase (EC 1.3.3.6), related to yeast fatty acid beta-oxidation enzyme POX1 OR Acyl-CoA dehydrogenase, short-chain specific (EC 1.3.8.1) OR Acyl-CoA dehydrogenase (EC 1.3.8.1), Mycobacterial subgroup FadE1 OR Acyl-CoA dehydrogenase (EC 1.3.8.-), Mycobacterial subgroup FadE13 OR Acyl-CoA dehydrogenase (EC 1.3.8.1), Mycobacterial subgroup FadE2 OR Acyl-CoA dehydrogenase (EC 1.3.8.1), Mycobacterial subgroup FadE4 OR Acyl-CoA dehydrogenase, long-chain specific (EC 1.3.8.8) OR Acyl-CoA dehydrogenase 2 [fadN-fadA-fadE operon] (EC 1.3.8.7) OR Acyl-CoA dehydrogenase (EC 1.3.8.7) OR acyl-CoA dehydrogenase OR Acyl-coenzyme A dehydrogenase FadE (EC 1.3.8.-)
cis,cis-3,6-Dodecadienoyl-CoA <=> trans,cis-Lauro-2,6-dienoyl-CoA (rxn03254; conditional)